A KEGG ortholog group

Pathways
Ribosome biogenesis in eukaryotes (map03008)
Nucleocytoplasmic transport (map03013)
Viral life cycle - HIV-1 (map03250)
Human T-cell leukemia virus 1 infection (map05166)

Functional classification
KEGG Orthology (KO) > Brite Hierarchies > Protein families: genetic information processing > Messenger RNA biogenesis
KEGG Orthology (KO) > Brite Hierarchies > Protein families: genetic information processing > Ribosome biogenesis
KEGG Orthology (KO) > Brite Hierarchies > Protein families: genetic information processing > Transfer RNA biogenesis
KEGG Orthology (KO) > Brite Hierarchies > Protein families: genetic information processing > Chromosome and associated proteins
KEGG Orthology (KO) > Brite Hierarchies > Protein families: signaling and cellular processes > Exosome
KEGG Orthology (KO) > Brite Hierarchies > Protein families: signaling and cellular processes > GTP-binding proteins
Messenger RNA biogenesis > Eukaryotic type > mRNA surveillance and transport factors > Transport factors > Ran-mediated transport factors
Ribosome biogenesis > Eukaryotic type > Pre-40S particles > Export and cytoplasmic maturation factors
Ribosome biogenesis > Eukaryotic type > Pre-60S particles > Export and cytoplasmic maturation factors
Transfer RNA biogenesis > Eukaryotic type > tRNA transport factors > tRNA export factors
Chromosome and associated proteins > Eukaryotic type > Centrosome formation proteins > Centrosome duplication proteins > Regulators of centriole replication
Chromosome and associated proteins > Eukaryotic type > Centrosome formation proteins > Spindle formation proteins
Exosome > Exosomal proteins > Exosomal proteins of haemopoietic cells  (B-cell, T-cell, DC-cell, reticulocyte, and mast cell)
GTP-binding proteins > Small (monomeric) G-proteins > Ran Family > this ortholog

Name of this ortholog: GTP-binding nuclear protein Ran
KEGG ortholog K07936
Symbol: RAN

Genes in model organisms
Homo sapiens (human): RAN
Mus musculus (house mouse): Ran, Rasl2-9, 1700009N14Rik
Drosophila melanogaster (fruit fly): Ran, Dmel_CG7815
Caenorhabditis elegans (nematode): ran-1
Saccharomyces cerevisiae (budding yeast): GSP1, GSP2
Arabidopsis thaliana (thale cress): RAN-1, RAN2, RAN4, RAN3
Rattus norvegicus (rat): 1700009N14Rikl, Rasl2-9, Ran
Danio rerio (zebrafish): ran
Schizosaccharomyces pombe (fission yeast): spi1
Oryza sativa japonica (Japanese rice): OsRan1, OsRan3

References
Dasso M. The Ran GTPase: theme and variations. Curr Biol 12:R502-8 (2002) doi:10.1016/S0960-9822(02)00970-3
Moroianu J et al. Nuclear protein import: Ran-GTP dissociates the karyopherin alphabeta heterodimer by displacing alpha from an overlapping binding site on beta. Proc Natl Acad Sci U S A 93:7059-62 (1996) PMID:8692944
Drivas GT et al. Characterization of four novel ras-like genes expressed in a human teratocarcinoma cell line. Mol Cell Biol 10:1793-8 (1990) PMID:2108320
